Reaction: Nonaketamide monocyclic intermediate (MNXM12478) = Nonaketamide tricyclic intermediate (MNXM12479)
Not balanced or not checked.
Compounds:
- Nonaketamide monocyclic intermediate (MNXM12478; chebi:81644), C19H18NO8S*, charge 0, SMILES [*]SC(=O)CC(=O)CC(=O)CC1=CC=CC(O)=C1C(=O)CC(=O)CC(=O)CC(N)=O
- Nonaketamide tricyclic intermediate (MNXM12479; chebi:81645), C19H14NO6S*, charge 0, SMILES [*]SC(=O)CC1=CC2=CC3=CC=CC(O)=C3C(O)=C2C(O)=C1C(=O)CC(N)=O

The same reaction in each source database:
- KEGG: Nonaketamide monocyclic intermediate <=> Nonaketamide tricyclic intermediate
- ModelSEED: Nonaketamide monocyclic intermediate = Nonaketamide tricyclic intermediate

Names: R09188

Source identifiers: KEGG R09188, ModelSEED rxn16050
MetaNetX MNXR112625
